Polycystic kidneys, severe infantile with tuberous sclerosis
Organism: Homo sapiens
Source: DisGeNet, disease

Members (2):
PKD1, TSC2